Caption: Enrichment analysis of candidate targets for QBF against psoriasis. The enrichment analysis is generated by ClueGO and the most vital term in the group is labeled. Functionally related groups partially overlap. Representative enriched biological process or pathway (P < 0.05) interactions among core QBF targets. The larger circle indicated the greater degree of enrichment, and the closer color suggested the more similar function in biological network. (a) Core QBF targets enriched in the representative biological process. (b) Core QBF targets enriched in the representative signaling pathway.
Paper: Investigation on the Mechanism of Qubi Formula in Treating Psoriasis Based on Network Pharmacology. Lin Zhou, et al. Evid Based Complement Alternat Med. 2020;2020:4683254. PMC7327573, F4
Pathway figure: Enrichment analysis of candidate targets for QBF against psoriasis
